Szappanos2011_GeneticInteractionNetwork_YeastMetabolism (BioModels MODEL1107190000): genome-scale metabolic model of Saccharomyces cerevisiae
Publication: PMID 21623372
This model is from the article:
An integrated approach to characterize genetic interaction networks in yeast metabolism
Balázs Szappanos, Károly Kovács, Béla Szamecz, Frantisek Honti, Michael Costanzo, Anastasia Baryshnikova, Gabriel Gelius-Dietrich, Martin J Lercher, Márk Jelasity, Chad L Myers, Brenda J Andrews, Charles Boone, Stephen G Oliver, Csaba Pál & Balázs Papp Nature Genetics 43, 656–662: (2011) 21623372 ,
Although experimental and theoretical efforts have been applied to globally map genetic interactions, we still do not understand how gene-gene interactions arise from the operation of biomolecular networks. To bridge the gap between empirical and computational studies, we i, quantitatively measured genetic interactions between ∼185,000 metabolic gene pairs in Saccharomyces cerevisiae, ii, superposed the data on a detailed systems biology model of metabolism and iii, introduced a machine-learning method to reconcile empirical interaction data with model predictions. We systematically investigated the relative impacts of functional modularity and metabolic flux coupling on the distribution of negative and positive genetic interactions. We also provide a mechanistic explanation for the link between the degree of genetic interaction, pleiotropy and gene dispensability. Last, we show the feasibility of automated metabolic model refinement by correcting misannotations in NAD biosynthesis and confirming them by in vivo experiments.

The model has 1575 reactions, 1392 metabolites and 904 genes. Metabolites by compartment: cytosol 634, extra_organism 328, mitochondria 241, peroxisome 80, nucleus 40, endoplasmic_Reticulum 28, vacuole 24, Golgi_Apparatus 17.

Subsystems (reactions, genes):
- Exchange and demand reactions: 164, 0
- Transport  Extracellular: 154, 100
- Transport  Mitochondrial: 121, 21
- Nucleotide Salvage Pathway: 83, 30
- Sphingolipid Metabolism: 63, 21
- Fatty Acid  Biosynthesis: 63, 22
- Purine and Pyrimidine Biosynthesis: 52, 49
- Sterol Metabolism: 49, 32
- Tyrosine  Tryptophan  and Phenylalanine Metabolism: 44, 35
- Transport  Peroxisomal: 44, 4
- Phospholipid Biosynthesis: 44, 39
- Fatty Acid Degradation: 42, 7
- tRNA charging: 35, 37
- Arginine and Proline Metabolism: 33, 25
- Transport  Nuclear: 28, 0
- Alternate Carbon Metabolism: 27, 42
- Complex Alcohol Metabolism: 27, 18
- Folate Metabolism: 26, 21
- Transport  Vacuolar: 26, 10
- NAD Biosynthesis: 24, 13
- GlycolysisGluconeogenesis: 22, 29
- Pantothenate and CoA Biosynthesis: 21, 14
- Methionine Metabolism: 20, 16
- Threonine and Lysine Metabolism: 19, 12
- Valine  Leucine  and Isoleucine Metabolism: 19, 10
- Glycine and Serine Metabolism: 19, 17
- Oxidative Phosphorylation: 19, 75
- Pyruvate Metabolism: 18, 21
- Quinone Biosynthesis: 17, 9
- Glutamate metabolism: 17, 18
- Transport  Endoplasmic Reticular: 16, 0
- Riboflavin Metabolism: 14, 11
- Thiamine Metabolism: 14, 6
- Histidine Metabolism: 14, 16
- Other Amino Acid Metabolism: 13, 19
- Citric Acid Cycle: 13, 22
- Porphyrin and Chlorophyll Metabolism: 13, 14
- Galactose metabolism: 13, 12
- Pentose Phosphate Pathway: 13, 16
- Glycerolipid Metabolism: 12, 18
- Other: 10, 11
- Cysteine Metabolism: 10, 10
- Anaplerotic reactions: 10, 11
- Alanine and Aspartate Metabolism: 9, 11
- Pyridoxine Metabolism: 9, 2
- Phospholipid Metabolism: 8, 7
- Glycoprotein Metabolism: 7, 16
- Transport  Golgi Apparatus: 6, 2
- Fructose and Mannose Metabolism: 6, 6
- Glutamine Metabolism: 4, 6
- Nitrogen Metabolism: 3, 4
- Arabinose Metabolism: 3, 3
- Fatty Acid Metabolism: 3, 3
- Xylose Metabolism: 3, 3
- Starch and Sucrose Metabolism: 2, 4
- Asparagine metabolism: 2, 5
- Methane Metabolism: 2, 4
- Anaplerotic Reactions: 1, 2
- Taurine Metabolism: 1, 1
- Reactions with no subsystem: 1, 0

Biomass reaction biomass_published: 1.1348 1 3 beta D Glucan [cytosol] + 0.4588 L Alanine [cytosol] + 0.046 AMP [cytosol] + 0.1607 L Arginine [cytosol] + 0.1017 L Asparagine [cytosol] + 0.2975 L Aspartate [cytosol] + 59.276 ATP [cytosol] + 1e-06 cAMP [cytosol] + 1e-06 Chitin monomer [cytosol] + 0.0447 CMP [cytosol] + 1e-06 Coenzyme A [cytosol] + 0.0066 L Cysteine [cytosol] + 0.0036 dAMP [cytosol] + 0.0024 dCMP [cytosol] + 0.0024 dGMP [cytosol] + 0.0036 dTMP [cytosol] + 0.0007 Ergosterol [cytosol] + 1e-06 Flavin adenine dinucleotide oxidized [cytosol] + 0.1054 L Glutamine [cytosol] + 0.3018 L Glutamate [cytosol] + 0.2904 Glycine [cytosol] + 0.5185 glycogen [cytosol] + 0.046 GMP [cytosol] + 1e-06 Reduced glutathione [cytosol] + 59.276 H2O [cytosol] + 0.0663 L Histidine [cytosol] + 0.1927 L Isoleucine [cytosol] + 0.2964 L Leucine [cytosol] + 0.2862 L Lysine [cytosol] + 0.8079 Mannan [cytosol] + 0.0507 L Methionine [cytosol] + 1e-06 Nicotinamide adenine dinucleotide [cytosol] + 6e-06 Phosphatidate yeast specific [cytosol] + 6e-05 Phosphatidylcholine yeast specific [cytosol] + 4.5e-05 phosphatidylethanolamine yeast specific [cytosol] + 0.1339 L Phenylalanine [cytosol] + 1e-06 Protoheme [mitochondria] + 0.1647 L Proline [cytosol] + 1.7e-05 phosphatidylserine yeast specific [cytosol] + 5.3e-05 phosphatidyl 1D myo inositol yeast specific [cytosol] + 1e-06 Ubiquinone 6 [mitochondria] + 0.00099 Riboflavin [cytosol] + 0.1854 L Serine [cytosol] + 0.02 Sulfate [cytosol] + 1e-06 5 6 7 8 Tetrahydrofolate [cytosol] + 1e-06 Thiamin triphosphate [cytosol] + 0.1914 L Threonine [cytosol] + 0.0234 Trehalose [cytosol] + 6.6e-05 triglyceride yeast specific [cytosol] + 0.0284 L Tryptophan [cytosol] + 0.102 L Tyrosine [cytosol] + 0.0599 UMP [cytosol] + 0.2646 L Valine [cytosol] + 0.0015 zymosterol [cytosol] => 59.276 ADP [cytosol] + 58.7 H [cytosol] + 59.305 Phosphate [cytosol]